Relations between molecules in a Homo sapiens pathway from INOH.
These relations were computed from reaction records, so a cited paper may support only one of the underlying steps. Where INOH names a whole class, such as kinases, every member is listed, tested or not.

- Each of Isocitric acid, 2-Oxo-glutaric acid is consumed under control of IDH3A, IDH3B, IDH3G.
- Isocitric acid is used to produce 2-Oxo-glutaric acid.
- 2-Oxo-glutaric acid is used to produce Isocitric acid.
- Each of IDH3A, IDH3B, IDH3G controls production of 2-Oxo-glutaric acid, Isocitric acid.
- 2-Oxo-glutaric acid reacts with carbon dioxide.

Genes (3): IDH3A, IDH3B, IDH3G
Small molecules (3): 2-Oxo-glutaric acid; Isocitric acid; carbon dioxide

Pathway: NAD+ + Isocitric acid = NADH + 2-Oxo-glutaric acid + CO2 ( Citrate cycle )